A drug

Properties
- Component: Scutellaria root, Phellodendron bark, Coptis rhizome, Platycodon root, Schizonepeta spike, Bupleurum root, Gardenia fruit, Rehmannia root, Peony root, Cnidium rhizome, Japanese angelica root, Peppermint, Angelica dahurica root, Forsythia fruit, Glycyrrhiza, Immature orange, (Glehnia root | Saposhnikovia root)

Efficacy
- Anti-acne, Anti-inflammatory, Pus discharge

The drug described above: Keigairengyoto
KEGG drug D06938

Classification
- Therapeutic category of drugs in Japan > 5  Crude drugs and Chinese medicine formulations > 52  Traditional Chinese medicines > 520  Traditional Chinese medicines > 5200  Traditional Chinese medicines
- Classification of Japanese OTC drugs > Kampo preparations > 78 Kampo formulas (210 formulas)
- Risk category of Japanese OTC drugs > Second-class OTC drugs > TCM formulas > Keigairengyoto
- Traditional Chinese Medicine in Japan > Formulas > Formulas for clearing heat > Formulas for clearing heat
- Traditional Chinese Medicine in Japan > Formulas > Formulas for pus discharge > Formulas for pus discharge
- Traditional Chinese Medicine in Japan > Formulas > Other formulas > Formulas for treating throat pains
- Traditional Chinese Medicine in Japan > Formulas > Other formulas > Formulas for treating rhinitis and sinusitis

Comment
- Therapeutic category: 5200
- Product: D06938<JP>

Cross-references
- PubChem: 51091280
